Signalling family: Signaling by Adrenaline
Organism: Homo sapiens
Source: CellPhoneDB v5

Ligand -> receptor pairs (+ joins subunits):
Adrenaline (made or released through PNMT+SLC18A1) -> ADRB2 (ligand-receptor)
Adrenaline (made or released through PNMT+SLC18A1) -> ADRB1 (ligand-receptor)
Adrenaline (made or released through PNMT+SLC18A1) -> ADRA2A (ligand-receptor)
Adrenaline (made or released through PNMT+SLC18A1) -> ADRB3 (ligand-receptor)
Adrenaline (made or released through PNMT+SLC18A1) -> ADRA2B (ligand-receptor)
Adrenaline (made or released through PNMT+SLC18A1) -> ADRA2C (ligand-receptor)
Adrenaline (made or released through PNMT+SLC18A1) -> ADRA1D (ligand-receptor)
Adrenaline (made or released through PNMT+SLC18A1) -> ADRA1A (ligand-receptor)
Adrenaline (made or released through PNMT+SLC18A1) -> ADRA1B (ligand-receptor)
Adrenaline (made or released through PNMT+SLC18A2) -> ADRB2 (ligand-receptor)
Adrenaline (made or released through PNMT+SLC18A2) -> ADRB1 (ligand-receptor)
Adrenaline (made or released through PNMT+SLC18A2) -> ADRA2A (ligand-receptor)
Adrenaline (made or released through PNMT+SLC18A2) -> ADRB3 (ligand-receptor)
Adrenaline (made or released through PNMT+SLC18A2) -> ADRA2B (ligand-receptor)
Adrenaline (made or released through PNMT+SLC18A2) -> ADRA2C (ligand-receptor)
Adrenaline (made or released through PNMT+SLC18A2) -> ADRA1D (ligand-receptor)
Adrenaline (made or released through PNMT+SLC18A2) -> ADRA1A (ligand-receptor)
Adrenaline (made or released through PNMT+SLC18A2) -> ADRA1B (ligand-receptor)

Ligand-side genes: PNMT (Phenylethanolamine N-methyltransferase); SLC18A1 (Chromaffin granule amine transporter); SLC18A2 (Synaptic vesicular amine transporter)
Receptor genes: ADRA1A (Alpha-1A adrenergic receptor); ADRA1B (Alpha-1B adrenergic receptor); ADRA1D (Alpha-1D adrenergic receptor); ADRA2A (Alpha-2A adrenergic receptor); ADRA2B (Alpha-2B adrenergic receptor); ADRA2C (Alpha-2C adrenergic receptor); ADRB1 (Beta-1 adrenergic receptor); ADRB2 (Beta-2 adrenergic receptor); ADRB3 (Beta-3 adrenergic receptor)